Pathway figure: Graphical abstract
Paper: GADD45B promotes apoptosis in intestinal ischemia/reperfusion through DNA demethylation of MST1/Hippo. Fengyuan Yang, et al. Chin Med J (Engl). 2026 Apr 09;139(12). PMC13282036, F9
Possible Homo sapiens genes, matched automatically to the figure's text: GADD45B, MST1, TET1
Possible Mus musculus genes, matched automatically to the figure's text: Gadd45b, Mst1, Tet1

Caption: Graphical abstract. Intestinal I/R upregulates the expression of GADD45B, which subsequently interacts with TET1 to activate MST1 gene transcription through DNA demethylation in the promoter region. MST1 further activates the Hippo pathway, thereby exacerbating apoptosis induced by intestinal I/R. GADD45B: Growth arrest and DNA damage-inducible β; I/R: Ischemia/reperfusion; LATS1: Large tumor suppressor 1; MST1: Mammalian sterile 20-like kinase 1; M: DNA methylation; p-YAP: Phospho-YAP; TET1: Ten-eleven-translocation 1; YAP: Yes-associated protein. Figure was created with FigDraw (www.figdraw.com). Created with FigDraw (www.figdraw.com)
